Tangeretin-induced apoptotic pathway in BFTC-905 bladder cancer cells
Proteomics Analysis of Tangeretin-Induced Apoptosis through Mitochondrial Dysfunction in Bladder Cancer Cells. Jen-Jie Lin, et al. Int J Mol Sci. 2019 Mar;20(5):1017. PMC6429142, F8

Tangeretin-induced apoptotic pathway in BFTC-905 bladder cancer cells. Based on the results of our study, the apoptosis process caused by tangeretin is mediated by mitochondrial dysfunction and caspase activation.

Automatic matches of the figure's words to Homo sapiens gene names (unchecked): BCL2, BID, BAD, BAX
Automatic matches of the figure's words to Mus musculus gene names (unchecked): Bcl2, Bid, Bad, Bax
